Adenylate cyclase inactivation signaling ( GPCR signaling (pertussis toxin) )
Source: INOH, through Pathway Commons. Organism: Homo sapiens.
Genes (12): ADCY1, ADCY10, ADCY2, ADCY3, ADCY4, ADCY5, ADCY6, ADCY7, ADCY8, ADCY9, GNAI1, GNAI2
The pairs below are inferred automatically from reactions and complexes. Any citations are for those, not for the pair itself. Where INOH names a whole class, such as kinases, every member is listed, tested or not.

Network:
Found in complexes with one another: ADCY1, GNAI1.
Found in complexes with one another: ADCY10, GNAI1.
Found in complexes with one another: ADCY2, GNAI1.
Found in complexes with one another: ADCY3, GNAI1.
Found in complexes with one another: ADCY4, GNAI1.
Found in complexes with one another: ADCY5, GNAI1.
Found in complexes with one another: ADCY6, GNAI1.
Found in complexes with one another: ADCY7, GNAI1.
Found in complexes with one another: ADCY8, GNAI1.
Found in complexes with one another: ADCY9, GNAI1.
Found in complexes with one another: ADCY1, GNAI2.
Found in complexes with one another: ADCY10, GNAI2.
Found in complexes with one another: ADCY2, GNAI2.
Found in complexes with one another: ADCY3, GNAI2.
Found in complexes with one another: ADCY4, GNAI2.
Found in complexes with one another: ADCY5, GNAI2.
Found in complexes with one another: ADCY6, GNAI2.
Found in complexes with one another: ADCY7, GNAI2.
Found in complexes with one another: ADCY8, GNAI2.
Found in complexes with one another: ADCY9, GNAI2.